MNXR164692: reaction in the MetaNetX namespace

Reaction: S-adenosyl-L-homocysteine + H(+) + protostreptovaricin IV = S-adenosyl-L-methionine + protostreptovaricin III
Mass and charge balanced.

The same reaction in each source database:
- MetaCyc RXN-20263: S-adenosyl-L-methionine + protostreptovaricin III => S-adenosyl-L-homocysteine + protostreptovaricin IV + H+
